EC 4.1.2.58: 2-dehydro-3,6-dideoxy-6-sulfogluconate aldolase (BRENDA)
Reaction: 2-dehydro-3,6-dideoxy-6-sulfo-D-gluconate = (2S)-3-sulfolactaldehyde + pyruvate
Class: Lyases > Carbon-carbon lyases > Aldehyde-lyases
Synonyms: KDSG aldolase
MetaCyc pathways: sulfoquinovose degradation II

Protein:
- PpSQ1_00455 (P0DOV8); Pseudomonas putida, Pseudomonas putida SQ1 [Felux 2015a, Felux 2015b]

Natural substrates and products:
- 2-dehydro-3,6-dideoxy-6-sulfo-D-gluconate -> (2S)-3-sulfolactaldehyde + pyruvate; Pseudomonas putida, Pseudomonas putida SQ1 [Felux 2015a, Felux 2015b]

Names used:
- 2-keto-3,6-dideoxy-6-sulfogluconate aldolase; Pseudomonas putida [Felux 2015a, Felux 2015b]
- KDSG aldolase; Pseudomonas putida [Felux 2015a, Felux 2015b]

References:
[Felux 2015a] Felux, A.K.; Spiteller, D.; Klebensberger, J.; Schleheck, D. Entner-Doudoroff pathway for sulfoquinovose degradation in Pseudomonas putida SQ1 (2015), Proc. Natl. Acad. Sci. USA, 112, E4298-E4305.
[Felux 2015b] Felux, A.K.; Spiteller, D.; Klebensberger, J.; Schleheck, D. Entner-Doudoroff pathway for sulfoquinovose degradation in Pseudomonas putida SQ1 (2015), Proc. Natl. Acad. Sci. USA, 112, E4298-E4305 .